ZNF92: innate immunity interactions
Curated in InnateDB. Organism: Homo sapiens.

ZNF707 interacts with ZNF92 (physical association). anti tag coimmunoprecipitation, epithelial cell, embryonic kidney cell line, PMID 26186194